MNXR109688: R05569

Reaction: H(+) (MNXM1) + 6-chloro-1,3,5-triazine-2,4-diamine (MNXM5564) + H2O (WATER) = 4-amino-6-chloro-1,3,5-triazin-2-ol (MNXM6104) + NH4(+) (MNXM729302)
Mass and charge balanced.
Compounds:
- H(+) (MNXM1; mnx:PROTON), H, charge 1, SMILES [H+]
- 6-chloro-1,3,5-triazine-2,4-diamine (MNXM5564; chebi:27726), C3H4ClN5, charge 0, SMILES NC1=NC(N)=NC(Cl)=N1
- H2O (WATER; mnx:WATER), H2O, charge 0, SMILES [H]O[H]
- 4-amino-6-chloro-1,3,5-triazin-2-ol (MNXM6104; chebi:27797), C3H3ClN4O, charge 0, SMILES NC1=NC(O)=NC(Cl)=N1
- NH4(+) (MNXM729302; chebi:28938), H4N, charge 1, SMILES [H][N+]([H])([H])[H]
EC numbers: 3.8.1.8 (atrazine chlorohydrolase)

The same reaction in each source database:
- KEGG R05569: Deisopropyldeethylatrazine + H2O <=> 2-Chloro-4-hydroxy-6-amino-1,3,5-triazine + Ammonia
- ModelSEED rxn03855 (R05569): H2O + H+ + Deisopropyldeethylatrazine = NH3 + 2-Chloro-4-hydroxy-6-amino-1,3,5-triazine
